Pathway figure: Effects and Mechanisms of Curcumin for the Prevention and Management of Cancers: An Updated Review
Paper: Effects and Mechanisms of Curcumin for the Prevention and Management of Cancers: An Updated Review. Zhi-Jun Yang, et al. Antioxidants (Basel). 2022 Aug;11(8):1481. PMC9405286, F1
Possible Homo sapiens genes, matched automatically to the figure's text: CTNNB1, CDK4, CCND1, SMAD2, SMAD3, CDH1, CDH2, TFRC, FTL, ATM, BAX, EGFR, MTOR, ATG3, STAT3, NANOG, SOX2, TLR4, MYD88
Possible Mus musculus genes, matched automatically to the figure's text: Ctnnb1, Cdk4, Ccnd1, Smad2, Smad3, Cdh1, Cdh2, Tfrc, Atm, Bax, Egfr, Mtor, Atg3, Myc, Stat3, Nanog, Sox2, Tlr4, Myd88

Caption: The main effects and mechanisms of curcumin on cancers. (1) Curcumin could suppress proliferation by attenuating cell cycle via inhibiting Wnt/β-catenin pathway, increasing the levels of p53, p21 and p27, and then inhibiting the levels of CDK4 and Cyclin D1. (2) Curcumin could enhance the levels of E-cadherin and decrease the levels of N-cadherin, vimentin, fibronectin, slug and snail through suppressing TGF-β/Smad2/3 pathway, ultimately inhibiting migration and invasion. (3) Curcumin could stimulate ROS production by activating p38 MAPK, JNK and ERK pathways. (4) Curcumin could trigger ferroptosis, and increase the levels of TFRC, FTL and FTH1. (5) Curcumin could promote apoptosis by enhancing the expression of apoptotic proteins (Bax, Cleaved-caspase-3, Cleaved-caspase-9 and Cleaved-PARP), and inhibiting the expression of anti-apoptotic proteins (Bcl-2). (6) Curcumin could enhance the expressions of Beclin1, Atg5, Atg3 and LC3B-II/I to promote autophagy by PI3K/Akt/mTOR pathway. (7) Curcumin could reduce the levels of Oct4, Sox2 and Nanog to suppress stemness through inhibiting JAK/STAT3 pathways. (8) Curcumin could suppress TLR4/NF-κB signaling pathway to attenuate inflammation (TNF-α, IL-6 and IL-1β). (9) Curcumin could attenuate angiogenesis by inhibiting the expressions of VEGF, CD31, αSMC, iNOS and COX-2. (10) Curcumin could regulate gut microbiota by reducing the ratio of Firmicutes/Bacteroidetes.
